# PIGBOS1 (PIGB opposite strand 1)

Organism: Homo sapiens
Source: CollecTRI2
Regulator class: other regulator or complex
Content: signed links from curated resources and from text mining of abstracts (ExTRI2); counts in brackets are statements of an increase or a decrease

Repressed targets (2):
- ATF4 (activating transcription factor 4): SIGNOR (0 up, 3 down); PMID 31653868
- DDIT3 (DNA damage inducible transcript 3): SIGNOR (0 up, 3 down); PMID 31653868
